Organism: Saccharomyces cerevisiae S288C

Components:
1. manganese(2+) (CHEBI:29035), 2 copies
2. SIT4 (Serine/threonine-protein phosphatase PP1-1, UniProt P20604), 1 copy
3. RRD1 (Serine/threonine-protein phosphatase 2A activator 1, UniProt P40454)
4. TAP42 (Type 2A phosphatase-associated protein 42, UniProt Q04372)

EC: 3.1.3.16
Evidence: biological system reconstruction evidence based on inference from background scientific knowledge used in manual assertion (ECO:0005547)

Complex: TAP42-RRD1-SIT4 phosphatase complex
Complex Portal accession: CPX-1863
Also called: Tap42-phosphatase complex

A serine/threonine protein phosphatase complex that plays a major role in TOR1/2 (P35169/P32600)-mediated signaling and gene expression. Rapamycin causes release of the phosphatase-RRD dimer from TAP42.

Properties: The core enzyme of PP2A comprises a catalytic subunit, the C-subunit (PP2Ac), and a scaffolding protein, the A subunit. The substrate specificity of PP2A as well as its intracellular localization are defined by an array of distinct groups of B-type regulatory subunits that bind to the AC dimeric core to form a variety of heterotrimeric complexes.

Gene Ontology: protein serine/threonine phosphatase activity (GO:0004722); TOR signaling (GO:0031929); protein phosphatase type 2A complex (GO:0000159)